Pathway figure: View at a glance of the landscape of the metabolic interactions between genes and pathways discussed in the manuscript
Paper: The Interactome between Metabolism and Gene Mutations in Myeloid Malignancies. Carmelo Gurnari, et al. Int J Mol Sci. 2021 Mar;22(6):3135. PMC8003366, F1
Automatic matches of the figure's words to Homo sapiens gene names (unchecked): BAX, IDH2, IDH1, TET2
Automatic matches of the figure's words to Mus musculus gene names (unchecked): Bax, Idh2, Idh1, Tet2

Caption: View at a glance of the landscape of the metabolic interactions between genes and pathways discussed in the manuscript. On the left, the intrinsic apoptotic pathway highlighted by BCL-2 as the pivotal player (targeted by Venetoclax) and the interaction with BAX and BIM to initiate the caspases cascade to trigger apoptosis. On the right, the interaction between the Krebs cycle (TCA), the convergence of IDH1/2 generating α-ketoglutarate, 2-hydroxyglutarate and the TET family of genes, which finally impacts DNA methylation. Included are also the available drugs used to target the depicted pathways. On the top, in relapsed/refractory (R/R) acute myeloid leukemia (AML), the interconnection between the increase in NAD metabolism generated by alteration of oxidative phosphorylation and Venetoclax resistance is shown together with proposed actionable target agents (e.g., KPT-9274) inhibiting Nicotinamide Phosphoribosyltransferase (NAMPT). Images were generated using BioRender.
